HLA-DOA
Organism: Homo sapiens
Identifier: P06340
Protein name: HLA class II histocompatibility antigen, DO alpha chain

Regulation collected from pathway and interaction resources:
CIITA (MHC class II transactivator) induces transcription of HLA-DOA [SIGNOR, TRRUST; PMID 11823510]
RFX5 (DNA-binding protein RFX5) induces transcription of HLA-DOA [ARACNe-GTEx, ENCODE-proximal, KEGG, TRRUST, DoRothEA confidence A; PMID 11258423]
RFXANK (DNA-binding protein RFXANK) induces transcription of HLA-DOA [TRRUST; PMID 11258423]
RFXAP (Regulatory factor X-associated protein) induces transcription of HLA-DOA [TRRUST; PMID 11258423]
Transcription factors without a cited paper, each regulates transcription of HLA-DOA: NFYA [HOCOMOCO, KEGG, DoRothEA confidence C]
Binding partners, no direction known: HLA-DMA [HINT, HPRD, Macrophage; PMID 23222639, 9311912, 14966190]; HLA-DMB [HINT, Macrophage; PMID 23222639, 14966190]; HLA-DOB [DIP, HINT; PMID 23222639]

Intercellular roles and location: cell surface, cell surface ligand, extracellular, intracellular, ligand, plasma membrane transmembrane, receptor, transmembrane, transmembrane predicted